DIHYDROLIPOYL-GCVH (cpd26863) in ModelSEED biochemistry

formula C14H27N2O2R2S2, charge 1; SMILES *[NH2+][C@@H](CCCCNC(=O)CCCCC(S)CCS)C(*)=O

Synonyms: a [glycine-cleavage complex H protein] N6-dihydrolipoyl-L-lysine

MetaCyc DIHYDROLIPOYL-GCVH

Formed in:
- Tetrahydrofolate + AMINOMETHYLDIHYDROLIPOYL-GCVH <=> NH3 + 5-10-Methylenetetrahydrofolate + DIHYDROLIPOYL-GCVH (rxn19766, EC 2.1.2.10)
- AMINOMETHYLDIHYDROLIPOYL-GCVH + THF-GLU-N <=> NH3 + DIHYDROLIPOYL-GCVH (rxn41294, EC 2.1.2.10)
Consumed in:
- NAD + DIHYDROLIPOYL-GCVH <=> NADH + H+ + PROTEIN-LIPOYLLYSINE (rxn25042, EC 1.8.1.4)